1,2-dihexadecanoyl-sn-glycero-3-phosphoethanolamine + H2O = 1,2-dihexadecanoyl-sn-glycerol + phosphoethanolamine + H(+)
Rhea reaction RHEA:78959

Left side:
- 1,2-dihexadecanoyl-sn-glycero-3-phosphoethanolamine [1,2-dihexadecanoyl-sn-glycero-3-phosphoethanolamine zwitterion]: CHEBI:73005; formula C37H74NO8P, charge 0; SMILES CCCCCCCCCCCCCCCC(=O)OC[C@H](COP(=O)([O-])OCC[NH3+])OC(=O)CCCCCCCCCCCCCCC
- H2O [water]: CHEBI:15377; formula H2O, charge 0; SMILES O
Right side:
- 1,2-dihexadecanoyl-sn-glycerol [1,2-dipalmitoyl-sn-glycerol]: CHEBI:82929; formula C35H68O5, charge 0; SMILES CCCCCCCCCCCCCCCC(=O)OC[C@H](CO)OC(=O)CCCCCCCCCCCCCCC
- phosphoethanolamine [O-phosphonatoethanaminium(1−)]: CHEBI:58190; formula C2H7NO4P, charge -1; SMILES [NH3+]CCOP(=O)([O-])[O-]
- H(+) [hydron]: CHEBI:15378; formula H, charge 1; SMILES [H+]
Reaction SMILES (left to right): [H][C@@](COC(=O)CCCCCCCCCCCCCCC)(COP(=O)([O-])OCC[NH3+])OC(=O)CCCCCCCCCCCCCCC.[H]O[H]>>CCCCCCCCCCCCCCCC(=O)OC[C@H](CO)OC(=O)CCCCCCCCCCCCCCC.[NH3+]CCOP(=O)([O-])[O-].[H+]
Status: approved, chemically balanced.
Specific form of: a 1,2-diacyl-sn-glycero-3-phosphoethanolamine + H2O = phosphoethanolamine + a 1,2-diacyl-sn-glycerol + H(+) (RHEA:78951)

Enzymes curated in Swiss-Prot (1 proteins, 1 organisms):
- Listeria monocytogenes serovar 1/2a (strain ATCC BAA-679 / EGD-e): plcB, Phospholipase C (P33378; physiological direction left-to-right; experimental; PMID:8331063)

Literature: PMID:8331063
